Data on one enzyme class from the literature (BRENDA)
Reaction: resorcinol + NADPH + H+ + O2 = Hydroxyquinol + NADP+ + H2O

Natural substrates and products:
- resorcinol + NADPH + H+ + O2 -> hydroxyquinol + NADP+ + H2O (the enzyme is involved in resorcinol catabolic pathway); Corynebacterium glutamicum [Huang 2006]

Substrates and products:
- resorcinol + NADPH + H+ + O2 -> hydroxyquinol + NADP+ + H2O (resorcinol i.e. benzene-1,3-diol. The enzyme has no activity with NADH as cofactor; product: hydroxyquinol i.e. benzene-1,2,4-triol); Corynebacterium glutamicum [Huang 2006]

Cofactors:
- NADPH (no activity with NADH as cofactor); Corynebacterium glutamicum [Huang 2006]

Function:
- metabolism (the enzyme is involved in resorcinol catabolic pathway); Corynebacterium glutamicum [Huang 2006]

Cloning:
- expression in Escherichia coli; Corynebacterium glutamicum [Huang 2006]

Enzyme: EC 1.14.13.219: resorcinol 4-hydroxylase (NADPH).
Class: Oxidoreductases > Acting on paired donors, with incorporation or reduction of molecular oxygen > With NADH or NADPH as one donor, and incorporation of one atom of oxygen into the other donor
Synonyms: NCgl1111
KEGG pathways: Benzoate degradation; Microbial metabolism in diverse environments
MetaCyc pathways: resorcinol degradation
Protein:
- Corynebacterium glutamicum [Huang 2006]
Names used:
- NCgl1111; Corynebacterium glutamicum [Huang 2006]

References:
[Huang 2006] Huang, Y.; Zhao, K.X.; Shen, X.H.; Chaudhry, M.T.; Jiang, C.Y.; Liu, S.J. Genetic characterization of the resorcinol catabolic pathway in Corynebacterium glutamicum (2006), Appl. Environ. Microbiol., 72, 7238-7245.